A KEGG ortholog group

[Pathways]
  EGFR tyrosine kinase inhibitor resistance (map01521)
  Endocrine resistance (map01522)
  MAPK signaling pathway (map04010)
  ErbB signaling pathway (map04012)
  Ras signaling pathway (map04014)
  Rap1 signaling pathway (map04015)
  Chemokine signaling pathway (map04062)
  FoxO signaling pathway (map04068)
  Sphingolipid signaling pathway (map04071)
  Phospholipase D signaling pathway (map04072)
  Mitophagy - animal (map04137)
  Autophagy - animal (map04140)
  mTOR signaling pathway (map04150)
  PI3K-Akt signaling pathway (map04151)
  Apoptosis (map04210)
  Longevity regulating pathway (map04211)
  Longevity regulating pathway - multiple species (map04213)
  Cellular senescence (map04218)
  Axon guidance (map04360)
  VEGF signaling pathway (map04370)
  Apelin signaling pathway (map04371)
  Cadherin signaling (map04519)
  Gap junction (map04540)
  Signaling pathways regulating pluripotency of stem cells (map04550)
  C-type lectin receptor signaling pathway (map04625)
  Natural killer cell mediated cytotoxicity (map04650)
  T cell receptor signaling pathway (map04660)
  B cell receptor signaling pathway (map04662)
  Fc epsilon RI signaling pathway (map04664)
  Thermogenesis (map04714)
  Long-term potentiation (map04720)
  Neurotrophin signaling pathway (map04722)
  Cholinergic synapse (map04725)
  Serotonergic synapse (map04726)
  Long-term depression (map04730)
  Regulation of actin cytoskeleton (map04810)
  Insulin signaling pathway (map04910)
  GnRH signaling pathway (map04912)
  Estrogen signaling pathway (map04915)
  Melanogenesis (map04916)
  Prolactin signaling pathway (map04917)
  Thyroid hormone signaling pathway (map04919)
  Oxytocin signaling pathway (map04921)
  Relaxin signaling pathway (map04926)
  GnRH secretion (map04929)
  AGE-RAGE signaling pathway in diabetic complications (map04933)
  Growth hormone synthesis, secretion and action (map04935)
  Alzheimer disease (map05010)
  Pathways of neurodegeneration - multiple diseases (map05022)
  Alcoholism (map05034)
  Hepatitis C (map05160)
  Hepatitis B (map05161)
  Human cytomegalovirus infection (map05163)
  Human papillomavirus infection (map05165)
  Human T-cell leukemia virus 1 infection (map05166)
  Kaposi sarcoma-associated herpesvirus infection (map05167)
  Human immunodeficiency virus 1 infection (map05170)
  Pathways in cancer (map05200)
  Viral carcinogenesis (map05203)
  Proteoglycans in cancer (map05205)
  MicroRNAs in cancer (map05206)
  Chemical carcinogenesis - receptor activation (map05207)
  Chemical carcinogenesis - reactive oxygen species (map05208)
  Colorectal cancer (map05210)
  Renal cell carcinoma (map05211)
  Endometrial cancer (map05213)
  Glioma (map05214)
  Prostate cancer (map05215)
  Thyroid cancer (map05216)
  Melanoma (map05218)
  Bladder cancer (map05219)
  Chronic myeloid leukemia (map05220)
  Acute myeloid leukemia (map05221)
  Non-small cell lung cancer (map05223)
  Breast cancer (map05224)
  Hepatocellular carcinoma (map05225)
  Gastric cancer (map05226)
  Central carbon metabolism in cancer (map05230)
  Choline metabolism in cancer (map05231)
  PD-L1 expression and PD-1 checkpoint pathway in cancer (map05235)
  Lipid and atherosclerosis (map05417)

[Diseases]
  Acute myeloid leukemia (H00003)
  Multiple myeloma (H00010)
  Oral cancer (H00016)
  Gastric cancer (H00018)
  Thyroid cancer (H00032)
  Adrenal carcinoma (H00033)
  Melanoma (H00038)
  Autoimmune lymphoproliferative syndromes (H00108)
  Noonan syndrome and related disorders (H00523)
  Angiosarcoma (H01666)
  Noonan syndrome (H01738)
  Myelodysplastic/myeloproliferative neoplasms (H02410)
  Chronic myelomonocytic leukemia (H02411)
  Atypical chronic myeloid leukemia (H02412)
  Erdheim-Chester disease (H02425)
  Juvenile myelomonocytic leukemia (H02541)
  Epidermal nevus (H02627)
  Schimmelpenning-Feuerstein-Mims syndrome (H02628)
  Congenital melanocytic nevus syndrome (H02874)
  Neurocutaneous melanosis (H02875)

[Functional classification]
  KEGG Orthology (KO) > Brite Hierarchies > Protein families: genetic information processing > Membrane trafficking
  KEGG Orthology (KO) > Brite Hierarchies > Protein families: signaling and cellular processes > Exosome
  KEGG Orthology (KO) > Brite Hierarchies > Protein families: signaling and cellular processes > GTP-binding proteins
  Membrane trafficking > Exocytosis > Small GTPases and associated proteins > Other small GTPases and associated proteins
  Membrane trafficking > Endocytosis > Macropinocytosis > Ras GTPases
  Exosome > Exosomal proteins > Exosomal proteins of haemopoietic cells  (B-cell, T-cell, DC-cell, reticulocyte, and mast cell)
  Exosome > Exosomal proteins > Exosomal proteins of other body fluids (saliva and urine)
  Exosome > Exosomal proteins > Exosomal proteins of breast cancer cells
  Exosome > Exosomal proteins > Exosomal proteins of colorectal cancer cells
  GTP-binding proteins > Small (monomeric) G-proteins > Ras Family > Ras [OT]

Name of this ortholog: GTPase NRas
KEGG ortholog K07828
Symbol: NRAS

[Genes in model organisms]
  Homo sapiens (human): NRAS
  Mus musculus (house mouse): Nras
  Rattus norvegicus (rat): Nras
  Danio rerio (zebrafish): nras

[References]
  Taparowsky E et al. Structure and activation of the human N-ras gene. Cell 34:581-6 (1983) PMID:6616621
  Kwong LN et al. Oncogenic NRAS signaling differentially regulates survival and proliferation in melanoma. Nat Med 18:1503-10 (2012) doi:10.1038/nm.2941
  Eisfeld AK et al. NRAS isoforms differentially affect downstream pathways, cell growth, and cell transformation. Proc Natl Acad Sci U S A 111:4179-84 (2014) doi:10.1073/pnas.1401727111
